# Klf10 (Kruppel-like transcription factor 10)

Organism: Mus musculus
Source: TRRUST v2
Content: regulatory links found by sentence-based text mining and checked by hand

Repressed targets (2):
- Mycn (Mycn proto-oncogene, bHLH transcription factor): PMID 17951258
- Bmal1 (basic helix-loop-helix ARNT like 1): PMID 20070857

Targets, direction not stated (1):
- Smad2 (SMAD family member 2): PMID 12244575
